Regulon: L10_leader regulon
Species: Streptococcus mutans UA159
Database: RegPrecise 3
Biological process: Ribosome biogenesis
Regulator family: RF00557
Regulog: L10_leader - Streptococcaceae
Regulator type: RNA regulatory element
Size: 2 genes in 1 operons
Method: comparative genomics reconstruction; positions are relative to the first gene's start codon

Regulated operons:
- rplJ-rplL. Element: AGGTTTTGAAAAACT... at -162 (score 77.6). Genes: rplJ (SMU.957): LSU ribosomal protein L10p (P0); rplL (SMU.960): LSU ribosomal protein L7/L12 (P1/P2).
